MNXR116612: RXN-10965.c

Reaction: 5-diphospho-1D-myo-inositol 1,2,3,4,6-pentakisphosphate (MNXM1102135) + 2 H(+) (MNXM1) + phosphate (MNXM9) = 1,5-bis(diphospho)-1D-myo-inositol 2,3,4,6-tetrakisphosphate (MNXM6587) + H2O (WATER)
Mass and charge balanced.
Compounds:
- 5-diphospho-1D-myo-inositol 1,2,3,4,6-pentakisphosphate (MNXM1102135; chebi:58628), C6H6O27P7, charge -13, SMILES O=P([O-])([O-])O[C@H]1[C@@H](OP(=O)([O-])[O-])[C@H](OP(=O)([O-])[O-])[C@@H](OP(=O)([O-])OP(=O)([O-])[O-])[C@H](OP(=O)([O-])[O-])[C@H]1OP(=O)([O-])[O-]
- H(+) (MNXM1; mnx:PROTON), H, charge 1, SMILES [H+]
- phosphate (MNXM9; chebi:43474), HO4P, charge -2, SMILES [H]OP(=O)([O-])[O-]
- 1,5-bis(diphospho)-1D-myo-inositol 2,3,4,6-tetrakisphosphate (MNXM6587; chebi:77983), C6H7O30P8, charge -13, SMILES O=P([O-])([O-])O[C@@H]1[C@@H](OP(=O)([O-])[O-])[C@H](OP(=O)([O-])OP(=O)([O-])[O-])[C@@H](OP(=O)([O-])[O-])[C@H](OP(=O)([O-])OP(=O)([O-])O)[C@@H]1OP(=O)([O-])[O-]
- H2O (WATER; mnx:WATER), H2O, charge 0, SMILES [H]O[H]
EC numbers: 3.6.1.52 (diphosphoinositol-polyphosphate diphosphatase)

The same reaction in each source database:
- MetaCyc RXN-10965: 1D-myo-inositol 1,5-bis(diphosphate) 2,3,4,6-tetrakisphosphate + H2O = H+ + 1D-myoinositol 5-diphosphate 1,2,3,4,6-pentakisphosphate + phosphate
- ModelSEED rxn21268 (RXN-10965.c): H2O + 1,5-bisdiphosphoinositol-1D-myo-inositol (2,3,4,6)tetrakisphosphate = Phosphate + H+ + 5-PP-InsP5
